# hsa-miR-4488

Organism: Homo sapiens
Source: miRTarBase
Content: experimentally tested microRNA to target interactions; genes are those of the organism named

Repressed targets with strong evidence (2):
- SYT7 (synaptotagmin 7): Luciferase reporter assay, Immunohistochemistry (IHC); PMID 31663645
- NES (nestin): Luciferase reporter assay, Western blotting, qRT-PCR, Immunohistochemistry (IHC) (site CTCCAAGCCCGCTC); PMID 38008717

Weak evidence from HITS-CLIP, PMID 19536157 (3):
- ELOF1 (elongation factor 1)
- MAPK8IP2 (mitogen-activated protein kinase 8 interacting protein 2)
- NPBWR1 (neuropeptides B and W receptor 1)

Weak evidence from HITS-CLIP, PMID 23313552 (1):
ATP6AP1

Weak evidence from HITS-CLIP, PMID 23824327 (6):
FAM151B PCDHB2 LYRM4 SHISA2 ARHGAP18 ARPC1B

Weak evidence from HITS-CLIP, PMID 28735896 (2):
ANKLE1, MRNIP

Weak evidence from PAR-CLIP, PMID 20371350 (4):
CCDC71L CERS1 ONECUT3 RUNX3

Weak evidence from PAR-CLIP, PMID 21572407 (3):
ENTPD5 EVI5L TJAP1

Weak evidence from PAR-CLIP, PMID 22012620 (3):
ARGFX, BCL7A, SIGLEC12

Weak evidence from PAR-CLIP, PMID 22100165 (1):
CBARP

Weak evidence from PAR-CLIP, PMID 23446348 (2):
RRP7A, ATG2A

Weak evidence from PAR-CLIP, PMID 23592263 (41):
RXRB NEUROD2 SIX5 QSOX2 NACC1 VGF GPAT4 MIB2 WWP2 EIF1 RAB11B EIF5AL1 H2AX MEN1 TACC3 SLC12A5 FARSA MIDN STMN3 GNB2 THSD4 NFIX VPS51 FXYD1 WSCD1
CS TBC1D28 BARHL1 STEAP3 CALR PAX2 MSN FEM1A MSI1 TXLNA RASD1 SIK1 COX10 HDGF DDX39B MYH11

Weak evidence from PAR-CLIP, PMID 24398324 (2):
SLC10A7 ZNF385A

Weak evidence from PAR-CLIP, PMID 26701625 (31):
- POLR2F (RNA polymerase II, I and III subunit F)
- FBRS (fibrosin)
- EFNB1 (ephrin B1)
- CALM3 (calmodulin 3)
- NDRG1 (N-myc downstream regulated 1)
- DGCR8 (DGCR8 microprocessor complex subunit)
- CTXN1 (cortexin 1)
- NCKAP5L (NCK associated protein 5 like)
- SPATA2 (spermatogenesis associated 2)
- CDKN1A (cyclin dependent kinase inhibitor 1A)
- LSP1 (lymphocyte specific protein 1)
- STX1A (syntaxin 1A)
- CLU (clusterin)
- HS6ST1 (heparan sulfate 6-O-sulfotransferase 1)
- CBX6 (chromobox 6)
- ZC3H7B (zinc finger CCCH-type containing 7B)
- GMEB2 (glucocorticoid modulatory element binding protein 2)
- SBF1 (SET binding factor 1)
- SARS1 (seryl-tRNA synthetase 1)
- TFAP4 (transcription factor AP-4)
- SMOX (spermine oxidase)
- ACVRL1 (activin A receptor like type 1)
- MRPL44 (mitochondrial ribosomal protein L44)
- NACC2 (NACC family member 2)
- SLC7A5 (solute carrier family 7 member 5)
- MAP1S (microtubule associated protein 1S)
- RPL28 (ribosomal protein L28)
- PRSS8 (serine protease 8)
- WDR45B (WD repeat domain 45B)
- NF2 (NF2, moesin-ezrin-radixin like (MERLIN) tumor suppressor)
- GNAI2 (G protein subunit alpha i2)

Weak evidence from PAR-CLIP, PMID 27292025 (6):
- ERCC1 (ERCC excision repair 1, endonuclease non-catalytic subunit)
- G6PC3 (glucose-6-phosphatase catalytic subunit 3)
- GDE1 (glycerophosphodiester phosphodiesterase 1)
- POGLUT3 (protein O-glucosyltransferase 3)
- SALL4 (spalt like transcription factor 4)
- SLC10A3 (solute carrier family 10 member 3)
